Type: synthetic organic

Targets:
- indoleamine 2,3-dioxygenase 1 [IDO1] (inhibitor, inhibition; pKi 8.2; human; PMID 31264862)
- tryptophan 2,3-dioxygenase [TDO2] (inhibitor, inhibition; pIC50 6.0; human; PMID 26207924)

Ligand: navoximod